Relations of Homo sapiens B3GAT3 in Comparative Toxicogenomics Database, through Pathway Commons

B3GAT3 is affected by Arsenic Trioxide [PMID 15894607]; Lactic Acid [PMID 30851411]; Selenium [PMID 19244175]; UDP-alpha-D-glucuronic acid [PMID 11986319]; all-trans-retinoic acid [PMID 15894607]; aristolochic acid A [PMID 33212167]; butane-2,3-dione [PMID 11986319]; cobalt dichloride [PMID 19376846]; doxorubicin [PMID 29803840]; ivermectin [PMID 32959892]; mifepristone [PMID 17584828]; paracetamol [PMID 22230336, 26690555, 29067470]; quercetin [PMID 21632981]; sunitinib [PMID 31533062]; valproic acid [PMID 29154799].